Kaempferol 3-O-beta-D-glucosyl-(1->2)-beta-D-glucoside
KEGG compound C12634
Also called: Kaempferol 3-O-beta-D-sophoroside; Sophoraflavonoloside

[Properties]
  Formula: C27H30O16
  Exact mass: 610.1534
  Mol weight: 610.52

[Reactions]
  Kaempferol 3-O-glucoside + UDP-glucose <=> Kaempferol 3-O-beta-D-glucosyl-(1->2)-beta-D-glucoside + UDP (R06804, EC 2.4.1.239)
  Kaempferol 3-O-beta-D-glucosyl-(1->2)-beta-D-glucoside + UDP-glucose <=> Kaempferol 3-sophorotrioside + UDP (R06805, EC 2.4.1.240)

[Pathways]
  Flavone and flavonol biosynthesis (map00944)
  Biosynthesis of secondary metabolites (map01110)

[Classification]
  Lipids > PK  Polyketides > PK12 Flavonoids > PK1211 Flavones and Flavonols
  Phytochemical compounds > Flavonoids > Flavonoids > Flavonols
  Dietary phytochemicals [br08012.html] > Flavonoids

[Cross-references]
  CAS: 19895-95-5
  PubChem: 583024
  ChEBI: 31743
  KNApSAcK: C00005165
  NIKKAJI: J94.447E
